Plac8: innate immunity interactions
Curated in InnateDB. Organism: Mus musculus.

Stat4 interacts with Plac8 (transcriptional regulation; Plac8 dna). chromatin immunoprecipitation array, CD4-positive helper T cell, PMID 19710469